Organism: Homo sapiens

Regulation collected from pathway and interaction resources:
- BIRC6+RPS27A complex activates [this gene product] [SIGNOR; PMID 34199813]
- BIRC6+UBA52 complex activates [this gene product] [SIGNOR; PMID 34199813]
- BIRC6+UBB complex activates [this gene product] [SIGNOR; PMID 34199813]
- BIRC6+UBC complex activates [this gene product] [SIGNOR; PMID 34199813]
- RPS27A+UBE2A complex activates [this gene product] [SIGNOR; PMID 34199813]
- RPS27A+UBE2B complex activates [this gene product] [SIGNOR; PMID 34199813]
- RPS27A+UBE2C complex activates [this gene product] [SIGNOR; PMID 34199813]
- RPS27A+UBE2D1 complex activates [this gene product] [SIGNOR; PMID 34199813]
- RPS27A+UBE2D2 complex activates [this gene product] [SIGNOR; PMID 34199813]
- RPS27A+UBE2D3 complex activates [this gene product] [SIGNOR; PMID 34199813]
- RPS27A+UBE2D4 complex activates [this gene product] [SIGNOR; PMID 34199813]
- RPS27A+UBE2E1 complex activates [this gene product] [SIGNOR; PMID 34199813]
- RPS27A+UBE2E2 complex activates [this gene product] [SIGNOR; PMID 34199813]
- RPS27A+UBE2E3 complex activates [this gene product] [SIGNOR; PMID 34199813]
- RPS27A+UBE2G1 complex activates [this gene product] [SIGNOR; PMID 34199813]
- RPS27A+UBE2G2 complex activates [this gene product] [SIGNOR; PMID 34199813]
- RPS27A+UBE2H complex activates [this gene product] [SIGNOR; PMID 34199813]
- RPS27A+UBE2I complex activates [this gene product] [SIGNOR; PMID 34199813]
- RPS27A+UBE2J1 complex activates [this gene product] [SIGNOR; PMID 34199813]
- RPS27A+UBE2J2 complex activates [this gene product] [SIGNOR; PMID 34199813]
- RPS27A+UBE2K complex activates [this gene product] [SIGNOR; PMID 34199813]
- RPS27A+UBE2L3 complex activates [this gene product] [SIGNOR; PMID 34199813]
- RPS27A+UBE2L5 complex activates [this gene product] [SIGNOR; PMID 34199813]
- RPS27A+UBE2L6 complex activates [this gene product] [SIGNOR; PMID 34199813]
- RPS27A+UBE2M complex activates [this gene product] [SIGNOR; PMID 34199813]
- RPS27A+UBE2N complex activates [this gene product] [SIGNOR; PMID 34199813]
- RPS27A+UBE2NL complex activates [this gene product] [SIGNOR; PMID 34199813]
- RPS27A+UBE2Q1 complex activates [this gene product] [SIGNOR; PMID 34199813]
- RPS27A+UBE2Q2 complex activates [this gene product] [SIGNOR; PMID 34199813]
- RPS27A+UBE2R2 complex activates [this gene product] [SIGNOR; PMID 34199813]
- RPS27A+UBE2S complex activates [this gene product] [SIGNOR; PMID 34199813]
- RPS27A+UBE2T complex activates [this gene product] [SIGNOR; PMID 34199813]
- RPS27A+UBE2U complex activates [this gene product] [SIGNOR; PMID 34199813]
- RPS27A+UBE2V1 complex activates [this gene product] [SIGNOR; PMID 34199813]
- RPS27A+UBE2V2 complex activates [this gene product] [SIGNOR; PMID 34199813]
- RPS27A+UBE2W complex activates [this gene product] [SIGNOR; PMID 34199813]
- RPS27A+UBE2Z complex activates [this gene product] [SIGNOR; PMID 34199813]
- UBA52+UBE2A complex activates [this gene product] [SIGNOR; PMID 34199813]
- UBA52+UBE2B complex activates [this gene product] [SIGNOR; PMID 34199813]
- UBA52+UBE2C complex activates [this gene product] [SIGNOR; PMID 34199813]
- UBA52+UBE2D1 complex activates [this gene product] [SIGNOR; PMID 34199813]
- UBA52+UBE2D2 complex activates [this gene product] [SIGNOR; PMID 34199813]
- UBA52+UBE2D3 complex activates [this gene product] [SIGNOR; PMID 34199813]
- UBA52+UBE2D4 complex activates [this gene product] [SIGNOR; PMID 34199813]
- UBA52+UBE2E1 complex activates [this gene product] [SIGNOR; PMID 34199813]
- UBA52+UBE2E2 complex activates [this gene product] [SIGNOR; PMID 34199813]
- UBA52+UBE2E3 complex activates [this gene product] [SIGNOR; PMID 34199813]
- UBA52+UBE2G1 complex activates [this gene product] [SIGNOR; PMID 34199813]
- UBA52+UBE2G2 complex activates [this gene product] [SIGNOR; PMID 34199813]
- UBA52+UBE2H complex activates [this gene product] [SIGNOR; PMID 34199813]
- UBA52+UBE2I complex activates [this gene product] [SIGNOR; PMID 34199813]
- UBA52+UBE2J1 complex activates [this gene product] [SIGNOR; PMID 34199813]
- UBA52+UBE2J2 complex activates [this gene product] [SIGNOR; PMID 34199813]
- UBA52+UBE2K complex activates [this gene product] [SIGNOR; PMID 34199813]
- UBA52+UBE2L3 complex activates [this gene product] [SIGNOR; PMID 34199813]
- UBA52+UBE2L5 complex activates [this gene product] [SIGNOR; PMID 34199813]
- UBA52+UBE2L6 complex activates [this gene product] [SIGNOR; PMID 34199813]
- UBA52+UBE2M complex activates [this gene product] [SIGNOR; PMID 34199813]
- UBA52+UBE2N complex activates [this gene product] [SIGNOR; PMID 34199813]
- UBA52+UBE2NL complex activates [this gene product] [SIGNOR; PMID 34199813]
- UBA52+UBE2Q1 complex activates [this gene product] [SIGNOR; PMID 34199813]
- UBA52+UBE2Q2 complex activates [this gene product] [SIGNOR; PMID 34199813]
- UBA52+UBE2R2 complex activates [this gene product] [SIGNOR; PMID 34199813]
- UBA52+UBE2S complex activates [this gene product] [SIGNOR; PMID 34199813]
- UBA52+UBE2T complex activates [this gene product] [SIGNOR; PMID 34199813]
- UBA52+UBE2U complex activates [this gene product] [SIGNOR; PMID 34199813]
- UBA52+UBE2V1 complex activates [this gene product] [SIGNOR; PMID 34199813]
- UBA52+UBE2V2 complex activates [this gene product] [SIGNOR; PMID 34199813]
- UBA52+UBE2W complex activates [this gene product] [SIGNOR; PMID 34199813]
- UBA52+UBE2Z complex activates [this gene product] [SIGNOR; PMID 34199813]
- UBB+UBE2A complex activates [this gene product] [SIGNOR; PMID 34199813]
- UBB+UBE2B complex activates [this gene product] [SIGNOR; PMID 34199813]
- UBB+UBE2C complex activates [this gene product] [SIGNOR; PMID 34199813]
- UBB+UBE2D1 complex activates [this gene product] [SIGNOR; PMID 34199813]
- UBB+UBE2D2 complex activates [this gene product] [SIGNOR; PMID 34199813]
- UBB+UBE2D3 complex activates [this gene product] [SIGNOR; PMID 34199813]
- UBB+UBE2D4 complex activates [this gene product] [SIGNOR; PMID 34199813]
- UBB+UBE2E1 complex activates [this gene product] [SIGNOR; PMID 34199813]
- UBB+UBE2E2 complex activates [this gene product] [SIGNOR; PMID 34199813]
- UBB+UBE2E3 complex activates [this gene product] [SIGNOR; PMID 34199813]
- UBB+UBE2G1 complex activates [this gene product] [SIGNOR; PMID 34199813]
- UBB+UBE2G2 complex activates [this gene product] [SIGNOR; PMID 34199813]
- UBB+UBE2H complex activates [this gene product] [SIGNOR; PMID 34199813]
- UBB+UBE2I complex activates [this gene product] [SIGNOR; PMID 34199813]
- UBB+UBE2J1 complex activates [this gene product] [SIGNOR; PMID 34199813]
- UBB+UBE2J2 complex activates [this gene product] [SIGNOR; PMID 34199813]
- UBB+UBE2K complex activates [this gene product] [SIGNOR; PMID 34199813]
- UBB+UBE2L3 complex activates [this gene product] [SIGNOR; PMID 34199813]
- UBB+UBE2L5 complex activates [this gene product] [SIGNOR; PMID 34199813]
- UBB+UBE2L6 complex activates [this gene product] [SIGNOR; PMID 34199813]
- UBB+UBE2M complex activates [this gene product] [SIGNOR; PMID 34199813]
- UBB+UBE2N complex activates [this gene product] [SIGNOR; PMID 34199813]
- UBB+UBE2NL complex activates [this gene product] [SIGNOR; PMID 34199813]
- UBB+UBE2Q1 complex activates [this gene product] [SIGNOR; PMID 34199813]
- UBB+UBE2Q2 complex activates [this gene product] [SIGNOR; PMID 34199813]
- UBB+UBE2R2 complex activates [this gene product] [SIGNOR; PMID 34199813]
- UBB+UBE2S complex activates [this gene product] [SIGNOR; PMID 34199813]
- UBB+UBE2T complex activates [this gene product] [SIGNOR; PMID 34199813]
- UBB+UBE2U complex activates [this gene product] [SIGNOR; PMID 34199813]
- UBB+UBE2V1 complex activates [this gene product] [SIGNOR; PMID 34199813]
- UBB+UBE2V2 complex activates [this gene product] [SIGNOR; PMID 34199813]
- UBB+UBE2W complex activates [this gene product] [SIGNOR; PMID 34199813]
- UBB+UBE2Z complex activates [this gene product] [SIGNOR; PMID 34199813]
- UBC+UBE2A complex activates [this gene product] [SIGNOR; PMID 34199813]
- UBC+UBE2B complex activates [this gene product] [SIGNOR; PMID 34199813]
- UBC+UBE2C complex activates [this gene product] [SIGNOR; PMID 34199813]
- UBC+UBE2D1 complex activates [this gene product] [SIGNOR; PMID 34199813]
- UBC+UBE2D2 complex activates [this gene product] [SIGNOR; PMID 34199813]
- UBC+UBE2D3 complex activates [this gene product] [SIGNOR; PMID 34199813]
- UBC+UBE2D4 complex activates [this gene product] [SIGNOR; PMID 34199813]
- UBC+UBE2E1 complex activates [this gene product] [SIGNOR; PMID 34199813]
- UBC+UBE2E2 complex activates [this gene product] [SIGNOR; PMID 34199813]
- UBC+UBE2E3 complex activates [this gene product] [SIGNOR; PMID 34199813]
- UBC+UBE2G1 complex activates [this gene product] [SIGNOR; PMID 34199813]
- UBC+UBE2G2 complex activates [this gene product] [SIGNOR; PMID 34199813]
- UBC+UBE2H complex activates [this gene product] [SIGNOR; PMID 34199813]
- UBC+UBE2I complex activates [this gene product] [SIGNOR; PMID 34199813]
- UBC+UBE2J1 complex activates [this gene product] [SIGNOR; PMID 34199813]
- UBC+UBE2J2 complex activates [this gene product] [SIGNOR; PMID 34199813]
- UBC+UBE2K complex activates [this gene product] [SIGNOR; PMID 34199813]
- UBC+UBE2L3 complex activates [this gene product] [SIGNOR; PMID 34199813]
- UBC+UBE2L5 complex activates [this gene product] [SIGNOR; PMID 34199813]
- UBC+UBE2L6 complex activates [this gene product] [SIGNOR; PMID 34199813]
- UBC+UBE2M complex activates [this gene product] [SIGNOR; PMID 34199813]
- UBC+UBE2N complex activates [this gene product] [SIGNOR; PMID 34199813]
- UBC+UBE2NL complex activates [this gene product] [SIGNOR; PMID 34199813]
- UBC+UBE2Q1 complex activates [this gene product] [SIGNOR; PMID 34199813]
- UBC+UBE2Q2 complex activates [this gene product] [SIGNOR; PMID 34199813]
- UBC+UBE2R2 complex activates [this gene product] [SIGNOR; PMID 34199813]
- UBC+UBE2S complex activates [this gene product] [SIGNOR; PMID 34199813]
- UBC+UBE2T complex activates [this gene product] [SIGNOR; PMID 34199813]
- UBC+UBE2U complex activates [this gene product] [SIGNOR; PMID 34199813]
- UBC+UBE2V1 complex activates [this gene product] [SIGNOR; PMID 34199813]
- UBC+UBE2V2 complex activates [this gene product] [SIGNOR; PMID 34199813]
- UBC+UBE2W complex activates [this gene product] [SIGNOR; PMID 34199813]
- UBC+UBE2Z complex activates [this gene product] [SIGNOR; PMID 34199813]

Intercellular roles and location: intracellular, transmembrane, transmembrane predicted

Target: RNF133
Identifier: Q8WVZ7
Protein name: E3 ubiquitin-protein ligase RNF133